Organism: Bacillus subtilis 168
Source: SubtiWiki

Genes in order:
1. slrR (BSU_34380): transcriptional regulator (Xre family), SlrA antagonist
2. pnbA (BSU_34390): para-nitrobenzyl esterase

Activated by: abh
Repressed by: abrB, sinR

Operon: slrR->pnbA operon
